Biosynthesis of iminimycin A, iminimycin B in Streptomyces griseus subsp. griseus NBRC 13350

Organism: Streptomyces griseus subsp. griseus NBRC 13350 (NCBI taxon 455632)
Biosynthetic class: PKS; other ('Alkaloid')
Locus: AP009493.1, positions 7575285-7636690. Evidence linking the locus to the compound: Knock-out studies
Annotation: completeness unknown, quality questionable.

Compounds
iminimycin A: SMILES C/C=C(\C)/C=C/C=C/[C@H]1[C@@H]2C[C@@H]2C3=[N+]1CCCC3; bioactivity: cytotoxic at 36.0 micromolar, antibacterial; database ids npatlas:NPA021512
iminimycin B: SMILES C/C=C(\C)/C=C/C=C/[C@H]1[C@@H]2C[C@@H]2C3=C(C=CC=[N+]13)SC[C@@H](C(=O)O)NC(=O)C; database ids npatlas:NPA007775

Genes, in cluster order
SGR_6366 (BAG23195.1; 549 aa, + strand): putative SARP-family pathway specific regulatory protein. predicted role: regulatory
SGR_6367 (BAG23196.1; 177 aa, + strand): putative oxidoreductase. predicted role: biosynthetic, additional
SGR_6368 (BAG23197.1; 171 aa, + strand): hypothetical protein
SGR_6369 (BAG23198.1; 365 aa, + strand): putative SARP-family pathway specific regulatory protein. predicted role: regulatory
pks3-4 (SGR_6370, BAG23199.1; 2101 aa, - strand): putative type-I PKS. predicted role: biosynthetic; domain order PKS_Docking_Nterm - PKS_KS(Modular-KS) - PKS_AT - PKS_DH - PKS_KR - PKS_PP - TD
pks3-3 (SGR_6371, BAG23200.1; 3522 aa, - strand): putative type-I PKS. predicted role: biosynthetic; domain order PKS_Docking_Nterm - PKS_KS(Modular-KS) - PKS_AT - PKS_DH - PKS_ER - PKS_KR - PKS_PP - PKS_KS(Modular-KS) - PKS_AT - PKS_DH - PKS_KR - ACP - PKS_Docking_Cterm
pks3-2 (SGR_6372, BAG23201.1; 4843 aa, - strand): putative type-I PKS. predicted role: biosynthetic; domain order PKS_Docking_Nterm - PKS_KS(Modular-KS) - PKS_AT - PKS_DH - PKS_KR - ACP - PKS_KS(Modular-KS) - PKS_AT - PKS_DH - PKS_KR - ACP - PKS_KS(Modular-KS) - PKS_AT - PKS_DH - PKS_KR - ACP - PKS_Docking_Cterm
pks3-1 (SGR_6373, BAG23202.1; 2771 aa, - strand): putative type-I PKS. predicted role: biosynthetic; domain order PKS_KS(Hybrid-KS) - PKS_AT - ACP - PKS_KS(Modular-KS) - PKS_AT - PKS_DH - PKS_KR - PKS_PP
SGR_6374 (BAG23203.1; 417 aa, - strand): hypothetical protein
SGR_6375 (BAG23204.1; 532 aa, - strand): putative diaminobutyrate-pyruvate aminotransferase. predicted role: biosynthetic, additional; domain order Aminotran_3
SGR_6376 (BAG23205.1; 149 aa, + strand): hypothetical protein
SGR_6377 (BAG23206.1; 168 aa, - strand): hypothetical protein
SGR_6378 (BAG23207.1; 314 aa, - strand): hypothetical protein
SGR_6379 (BAG23208.1; 392 aa, + strand): conserved hypothetical protein. predicted role: biosynthetic, additional; domains Acyl-CoA_dh_N
SGR_6380 (BAG23209.1; 157 aa, + strand): putative MarR-family transcriptional regulator. predicted role: regulatory
SGR_6381 (BAG23210.1; 481 aa, + strand): putative permease of the major facilitator superfamily. predicted role: transport
SGR_6382 (BAG23211.1; 223 aa, - strand): putative gamma-butyrolactone-binding protein homologue. predicted role: regulatory
SGR_6383 (BAG23212.1; 213 aa, + strand): putative gamma-butyrolactone-binding protein homologue. predicted role: regulatory
SGR_6384 (BAG23213.1; 372 aa, + strand): putative TylR-like regulatory protein
SGR_6385 (BAG23214.1; 280 aa, + strand): putative SARP-family pathway specific regulatory protein. predicted role: regulatory
SGR_6386 (BAG23215.1; 165 aa, + strand): putative FKBP-type peptidyl-prolyl cis-trans isomerase
SGR_6387 (BAG23216.1; 751 aa, - strand): putative catalase/peroxidase

References: PMID 34767291, doi:10.1038/ja.2015.142